Type: protein
Organism: Homo sapiens

Targets:
- [this protein] up-regulates NfKb-p65/p50 (complex) (indirect). PMID 20418905
- [this protein] up-regulates ARF6 by relocalization. PMID 15509780
- [this protein] increases the expression of MMP10 by transcriptional regulation (indirect). PMID 20418905
- [this protein] increases the expression of MMP9 by transcriptional regulation (indirect). PMID 20418905

Regulator: USP6
Identifier: P35125
Protein name: Ubiquitin carboxyl-terminal hydrolase 6